MNXR104478: Sphingosylphosphorylcholine (cho) exchange

Reaction: Sphingosylphosphorylcholine [side 1] = Sphingosylphosphorylcholine [side 2]
Mass and charge balanced. Transport between compartments.

The same reaction in each source database:
- BiGG EX_spc_cho_e (Sphingosylphosphorylcholine (cho) exchange): Sphingosylphosphorylcholine [model boundary] = Sphingosylphosphorylcholine [extracellular]
- BiGG SPC_CHOt (Sphingosylphosphorylcholine transport (diffusion)): Sphingosylphosphorylcholine [extracellular] = Sphingosylphosphorylcholine [cytosol]
